Organism: Homo sapiens
Source: OmniPath curated transcription factor targets

Targets, with the resources that list them (3):
- ETV6 (ETS variant transcription factor 6): ARACNe-GTEx, CollecTRI, DoRothEA, TRRUST; PMID 22615925
- ETS1 (ETS proto-oncogene 1, transcription factor): CollecTRI, DoRothEA, TRRUST; PMID 22615925
- ETS2 (ETS proto-oncogene 2, transcription factor): CollecTRI, DoRothEA, TRRUST; PMID 22615925

Transcription factor: ETV7 (ETS variant transcription factor 7)
